Organism: Methylorubrum populi (strain ATCC BAA-705 / NCIMB 13946 / BJ001) (Methylobacterium populi)

Member: Formate--tetrahydrofolate ligase, gene fhs (Mpop_0484), UniProt B1ZJ88, EC 6.3.4.3
  (6S)-5,6,7,8-tetrahydrofolate + formate + ATP = (6R)-10-formyltetrahydrofolate + ADP + phosphate [RHEA:20221]
  Evidence for the pathway: by sequence model
Member: Serine hydroxymethyltransferase, gene glyA (Mpop_3366), UniProt B1ZJN1, EC 2.1.2.1
  (6R)-5,10-methylene-5,6,7,8-tetrahydrofolate + glycine + H2O = (6S)-5,6,7,8-tetrahydrofolate + L-serine [RHEA:15481]
  Cofactors: pyridoxal 5'-phosphate
  Location: Cytoplasm
  Function: Catalyzes the reversible interconversion of serine and glycine with tetrahydrofolate (THF) serving as the one-carbon carrier. This reaction serves as the major source of one-carbon groups required for the biosynthesis of purines, thymidylate, methionine, and other important biomolecules. Also exhibits THF-independent aldolase activity toward beta-hydroxyamino acids, producing glycine and aldehydes, via a retro-aldol mechanism.
  Evidence for the pathway: by sequence model

Pathway: tetrahydrofolate interconversion (one-carbon metabolism) in Methylorubrum populi (strain ATCC BAA-705 / NCIMB 13946 / BJ001) (Methylobacterium populi).
